Type: protein
Organism: Homo sapiens

Curated causal relations that act on it:
CSNK2A1 (Casein kinase II subunit alpha) up-regulates the activity of [this protein] by phosphorylation at Ser177 (EVGAGYNsEDEYEAA).
  Evidence (PMID 22245969; in vitro): Here we show that phosphorylation of the human deubiquitinase DUBA ([this protein]) at a single residue, Ser177, is both necessary and sufficient to activate the enzyme. Treatment with CK2 could activate DUBA purified from E. coli, and this activity was associated with a species monophosphorylated at Ser177 (Fig. 1d).

Regulated entity: OTUD5
Identifier: Q96G74
Protein name: OTU domain-containing protein 5